TAL1 (Homo sapiens): relations recorded in Comparative Toxicogenomics Database
Pathway Commons computed the links between genes from records about chemicals. Many just mean that two genes share a chemical or a treatment in the cited papers.

TAL1 is affected by Arsenic [PMID 18414638]; Arsenic Trioxide [PMID 16360329]; CGP 52608 [PMID 28238834]; aflatoxin B1 [PMID 27153756]; amphotericin B [PMID 28534445]; arsenite(3-) [PMID 23974009]; benzo[a]pyrene [PMID 27901495]; bisphenol A [PMID 31601247]; copper(II) sulfate [PMID 19549813]; fulvestrant [PMID 31601247]; hydroquinone O-beta-D-glucopyranoside [PMID 17103032]; kojic acid [PMID 16595896]; sirolimus [PMID 21245298]; triclosan [PMID 30510588]; valproic acid [PMID 25979313].
TAL1 is in a complex with RORA.